Organism: Homo sapiens

Regulation collected from pathway and interaction resources:
- IKBKE (Inhibitor of nuclear factor kappa-B kinase subunit epsilon) acts on [this gene product] [PhosphoPoint, SPIKE; PMID 14743216, 17145710]
- MAP3K3 (Mitogen-activated protein kinase kinase kinase 3) acts on [this gene product] [PhosphoPoint, SPIKE; PMID 14743216, 17145710]
- RIPK3 (Receptor-interacting serine/threonine-protein kinase 3) acts on [this gene product] [PhosphoPoint, SPIKE; PMID 14743216, 17145710]
- MAPK1 (Mitogen-activated protein kinase 1) acts on [this gene product] [SIGNOR, iPTMnet; PMID 22028470]
- PTBP2 (Polypyrimidine tract-binding protein 2) activates [this gene product] [SIGNOR; PMID 11003644]
- Signalling regulators without a cited paper, each acts on [this gene product]: CDK2 [HPRD, PhosphoSite, iPTMnet, phosphoELM]
- BRD4 (Bromodomain-containing protein 4) induces transcription of [this gene product] [IntAct; PMID 23663783]
- MYC (Myc proto-oncogene protein) represses transcription of [this gene product] [TFactS; PMID 11085504]
- SRSF2 (Serine/arginine-rich splicing factor 2) induces transcription of [this gene product] [IntAct; PMID 23663783]
- Phosphorylation at Ser104 by MAPK1 [SIGNOR; PMID 22028470]; CDK2 [HPRD, PhosphoSite, phosphoELM]
- Binding partners, no direction known: CRMP1 [HPRD, SPIKE; PMID 16169070]; DDX5 [HINT, Lit-BM-17; PMID 35271311, 17643375, 22365833]; HNRNPF [BioGRID, HINT, HPRD, HuRI, IntAct; PMID 34582376, 9858532, 35271311, 32296183]; [this gene product] [HINT, HuRI; PMID 30122033]; HNRNPM [HINT, HuRI, IntAct; PMID 35271311, 32296183]; MRPL53 [HINT, HuRI, IntAct; PMID 35271311, 32296183]; MSI2 [HINT, HuRI, IntAct; PMID 35271311, 32296183]; NCBP1 [HINT, HPRD; PMID 32960270, 35271311, 9111328]; NCBP2 [HINT, HPRD; PMID 32960270, 9111328]; NDRG1 [HPRD, SPIKE; PMID 17220478, 17145710]; NUDT16L1 [HINT, HuRI, IntAct; PMID 35271311, 32296183]; POLR1C [HuRI, IntAct; PMID 32296183]; SNRPB [HINT, HuRI; PMID 37248947]; TARDBP [HINT, IntAct; PMID 29725819, 32814053]; TOM1L1 [HPRD, SPIKE; PMID 16169070]; YWHAG [DOMINO, HPRD, SPIKE; PMID 15324660]

Intercellular roles and location: intracellular

Target: HNRNPH1
Identifier: P31943
Protein name: Heterogeneous nuclear ribonucleoprotein H